YAP1: innate immunity interactions
Curated in InnateDB. Organism: Homo sapiens.

BAX interacts with YAP1 (physical association; BAX dna). chromatin immunoprecipitation assay, epithelial cell, prostate adenocarcinoma cell, PMID 19137013
EGR1 interacts with YAP1 (physical association; EGR1 dna). anti bait coimmunoprecipitation, epithelial cell, prostate adenocarcinoma cell, PMID 19137013
EGR1 physically interacts with YAP1 (physical interaction; EGR1 dna). protein array, PMID 19137013